MNXR135836: hexadecenoyl-coa cis-trans isomerization

Reaction: (2E)-hexadecenoyl-CoA (MNXM1104633) = hexadecenoyl-CoA (MNXM56353)
Not balanced or not checked.
Compounds:
- (2E)-hexadecenoyl-CoA (MNXM1104633; chebi:61526), C37H60N7O17P3S, charge -4, SMILES CCCCCCCCCCCCC/C=C/C(=O)SCCNC(=O)CCNC(=O)[C@H](O)C(C)(C)COP(=O)([O-])OP(=O)([O-])OC[C@H]1O[C@@H](N2C=NC3=C2N=CN=C3N)[C@H](O)[C@@H]1OP(=O)([O-])[O-]
- hexadecenoyl-CoA (MNXM56353; chebi:24549)
EC numbers: 5.3.3.8 (Delta(3)-Delta(2)-enoyl-CoA isomerase)

The same reaction in each source database:
- ModelSEED rxn08706 (hexadecenoyl-coa cis-trans isomerization; HDCOAI): Hexadecenoyl-CoA = H+ + (2E)-Hexadecenoyl-CoA
